One subsystem of iETEC_1333, a genome-scale metabolic model of Escherichia coli ETEC H10407: 3 reactions and 3 genes.

reaction | equation | compartment | EC | gene rule | PMID
Piperideine dehydrogenase | 2 H2O + Nicotinamide adenine dinucleotide + Piperideine -> 5-Aminopentanoate + H+ + Nicotinamide adenine dinucleotide - reduced | cytosol | 1.5.1 | ETEC_3391 | -
Glutarate-semialdehyde:NAD+ oxidoreductase | H2O + Nicotinamide adenine dinucleotide + 5-Oxopentanoate <-> Glutarate + 2 H+ + Nicotinamide adenine dinucleotide - reduced | cytosol | 1.2.1.20 | ETEC_2858 | -
Glutaryl-CoA synthetase | ATP + Coenzyme A + Glutarate -> ADP + Glutaryl-CoA mitochondria + Phosphate | cytosol | 6.2.1.6 | ETEC_0739 | -

Genes: ETEC_0739, ETEC_3391, ETEC_2858

Subsystem: Lysine Metabolism